# chorismate mutase
KEGG ortholog K06208
Symbol: aroH
EC: 5.4.99.5

[Reactions catalysed]
  Chorismate <=> Prephenate (R01715)

[Pathways]
  Phenylalanine, tyrosine and tryptophan biosynthesis (map00400)
  Metabolic pathways (map01100)
  Biosynthesis of secondary metabolites (map01110)
  Biosynthesis of amino acids (map01230)

[Modules]
  Phenylalanine biosynthesis, chorismate => phenylpyruvate => phenylalanine (M00024)
  Tyrosine biosynthesis, chorismate => HPP => tyrosine (M00025)

[Functional classification]
  Enzymes > 5. Isomerases > 5.4  Intramolecular transferases > 5.4.99  Transferring other groups > 5.4.99.5  chorismate mutase

[Genes in model organisms]
  Bacillus subtilis subsp. subtilis 168: aroH
  Synechocystis sp. PCC 6803: aroH

[Cross-references]
  COG: COG4401
  GO: 0004106

[References]
  Gray JV et al. Monofunctional chorismate mutase from Bacillus subtilis: purification of the protein, molecular cloning of the gene, and overexpression of the gene product in Escherichia coli. Biochemistry 29:376-83 (1990) PMID:2105742
  Chook YM et al. The monofunctional chorismate mutase from Bacillus subtilis. Structure determination of chorismate mutase and its complexes with a transition state analog and prephenate, and implications for the mechanism of the enzymatic reaction. J Mol Biol 240:476-500 (1994) PMID:8046752
